Review: Understanding Molecular Mechanisms of Antibody-Dependent Enhancement in Viral Infections
A Review: Understanding Molecular Mechanisms of Antibody-Dependent Enhancement in Viral Infections. Jyoti Sawant, et al. Vaccines (Basel). 2023 Jul;11(7):1240. PMC10384352, F3

Antiviral response in the ADE Mechanism. (A) Upregulation of the DAK and Atg5/12 and downregulation of the MDA5 and RIG-1, which are the components of the TLR-independent antiviral pathway, results in the suppression of type-1 interferon and proinflammatory cytokine production. (B) An immune complex with FcγRIIa co-ligate to LILRB1 inhibits SYK activation, and revocation of the ISGs expression takes place. (C) IL-10 produced after FcR and immune complex interaction triggers the SOCS and inhibits pro-inflammatory cytokine production by impeding the JAK/STAT signaling pathway.

Candidate Homo sapiens genes, from OCR of the figure and alias matching: ATG5, TANK, LILRB1, IRF3, SYK
